# bI4 intron splicing factor complex
Organism: Saccharomyces cerevisiae S288C
Complex Portal accession: CPX-1314

Self-splicing ribozymal RNA Group I intron splicing factor for mitochondrial introns. A guanosine cofactor docks onto an active G-binding site and hydrolyses the phosphodiester bond at the splice site located in P1, resulting in a free hydroxyl group at the upstream exon and the guanosine cofactor being attached to the 5-prime end of the intron. Then the terminal guanosine of the intron occupies the G-binding site to organize the second ester-transfer reaction leading to the ligation of the adjacent upstream and downstream exons and release of the catalytic intron.

Properties: The catalytic core of the complex is formed at the interface of three RNA domains held in a precise and catalytically active three-dimensional architecture by inter-domain tertiary interactions stabilized by protein cofactors. The group I intron RNA core consists of two extended and roughly coaxially stacked helices that form a catalytic cleft, which binds, in turn, the 5′ and 3′ splice site helices and the gguanosine 5′-monophosphate cofactor. NAM2 and BI4 bind to distinct sites on a 380 nucleotide canonical core region of the bI4 intron to form a ternary complex and promote efficient splicing activity.

Gene Ontology: mitochondrion (GO:0005739); mRNA processing (GO:0006397); Group I intron splicing (GO:0000372); endoribonuclease activity (GO:0004521)

Components:
1. UniProt EBI-16420196
2. BI4 (Intron-encoded RNA maturase bI4, UniProt P03879)
3. NAM2 (Leucine--tRNA ligase, mitochondrial, UniProt P11325)

EC: 3.1
Evidence: physical interaction evidence used in manual assertion (ECO:0000353); intact:EBI-16420240
References: PMID 17280737, PMID 19622748